Organism: Homo sapiens

Regulation collected from pathway and interaction resources:
1. PRKD1 (Serine/threonine-protein kinase D1) activates [this gene product] [PhosphoSite, SIGNOR, Wang, iPTMnet; PMID 18703509]
2. ESR1 (Estrogen receptor) induces transcription of [this gene product] [ExTRI, HTRIdb; PMID 20197408, 18414489]
3. MYC (Myc proto-oncogene protein) regulates transcription of [this gene product] [ENCODE-proximal, HTRIdb; PMID 18414489]
4. Phosphorylation at Ser5 by PRKD1 [PhosphoSite, SIGNOR; PMID 18703509]
5. Phosphorylation at Ser87 by PRKD1 [PhosphoSite, SIGNOR; PMID 18703509]
6. Binding partners, no direction known: TLE5 [HINT, HPRD, IntAct, Lit-BM-17; PMID 15006356, 22952044]

Intercellular roles and location: intracellular, transmembrane

Target: PTRH2
Identifier: Q9Y3E5
Protein name: Peptidyl-tRNA hydrolase 2, mitochondrial